Pathway: glycine biosynthesis
Organism: Rhodopirellula baltica (strain DSM 10527 / NCIMB 13988 / SH1)

Class: Amino-acid biosynthesis

Sub-pathway: glycine from L-serine
Step 1 of 1: Serine hydroxymethyltransferase, gene glyA (RB6215), UniProt Q7UQN2, EC 2.1.2.1
  (6R)-5,10-methylene-5,6,7,8-tetrahydrofolate + glycine + H2O = (6S)-5,6,7,8-tetrahydrofolate + L-serine [RHEA:15481]
  Cofactors: pyridoxal 5'-phosphate
  Location: Cytoplasm
  Evidence for the pathway: by sequence model
